# Belfosdil (USAN/INN)
KEGG drug D03067

Properties:
- Formula: C27H50O7P2
- Exact mass: 548.3032
- Mol weight: 548.63

Efficacy:
- Antihypertensive, Calcium channel blocker

Targets:
- CACNA1-L

Pathways of the targets:
- Calcium signaling pathway (hsa04020)
- Cardiac muscle contraction (hsa04260)
- Adrenergic signaling in cardiomyocytes (hsa04261)
- Vascular smooth muscle contraction (hsa04270)

Class:
- Cardiovascular agent
- DG01575  Calcium channel blocker

Classification:
- Drug groups > Cardiovascular agent > DG01575  Calcium channel blocker
- Target-based classification of drugs > Ion channels > Voltage-gated ion channels > Calcium channels > CACNA1-L

Cross-references:
- CAS: 103486-79-9
- PubChem: 17397222
- LigandBox: D03067
- J-GLOBAL: J453.044F
